Aladorian (USAN/INN)
KEGG drug D10304

Properties:
* Formula: C12H13NO4S
* Exact mass: 267.0565
* Mol weight: 267.30

Efficacy:
* Antiarrhythmic, Ryanodine receptor modulator

Targets:
* RYR

Classification:
* Target-based classification of drugs > Ion channels > Voltage-gated ion channels > Ryanodine receptors (RYR) > RYR

Comment:
* Treatment of cardiovascular diseases
* Chemical structure group: DG02040

Cross-references:
* CAS: 865433-00-7
* PubChem: 163312335
